Regulated entity: EIF2B2
Type: protein
Organism: Homo sapiens
Identifier: P49770
Protein name: Translation initiation factor eIF2B subunit beta

Curated causal relations that act on it:
- GSK3B (Glycogen synthase kinase-3 beta) down-regulates EIF2B2 by binding.
  Evidence (PMID 21798082; Homo sapiens): Akt also promotes protein synthesis by phosphorylating and inactivating gsk3b, thus releasing the gsk3b-dependent inhibition of the eukariotic translation initiation factor 2b (eif2b).